MNXR166129: indolylacetyl-myo-inositol galactosyltransferase

Reaction: UDP (MNXM1102128) + H(+) (MNXM1) + 5-O-(indol-3-ylacetyl)-myo-inositol D-galactoside (MNXM735227) = UDP-alpha-D-galactose (MNXM1104754) + indole-3-acetyl-1D-myo-inositol (MNXM1106758)
Mass and charge balanced.
Compounds:
- UDP (MNXM1102128; chebi:58223), C9H11N2O12P2, charge -3, SMILES O=C1C=CN([C@@H]2O[C@H](COP(=O)([O-])OP(=O)([O-])[O-])[C@@H](O)[C@H]2O)C(=O)N1
- H(+) (MNXM1; mnx:PROTON), H, charge 1, SMILES [H+]
- 5-O-(indol-3-ylacetyl)-myo-inositol D-galactoside (MNXM735227; chebi:17391), C22H29NO12, charge 0, SMILES O=C(CC1=CNC2=CC=CC=C12)O[C@@H]1[C@@H](O)[C@H](OC2O[C@H](CO)[C@H](O)[C@H](O)[C@H]2O)[C@@H](O)[C@H](O)[C@@H]1O
- UDP-alpha-D-galactose (MNXM1104754; chebi:66914), C15H22N2O17P2, charge -2, SMILES O=C1C=CN([C@@H]2O[C@H](COP(=O)([O-])OP(=O)([O-])O[C@H]3O[C@H](CO)[C@H](O)[C@H](O)[C@H]3O)[C@@H](O)[C@H]2O)C(=O)N1
- indole-3-acetyl-1D-myo-inositol (MNXM1106758; chebi:15711), C16H19NO7, charge 0, SMILES O=C(CC1=CNC2=CC=CC=C12)O[C@@H]1[C@H](O)[C@H](O)[C@@H](O)[C@H](O)[C@H]1O
EC numbers: 2.4.1.156 (indolylacetyl-myo-inositol galactosyltransferase)

The same reaction in each source database:
- Rhea 21148: indole-3-acetyl-1D-myo-inositol + UDP-alpha-D-galactose = 5-O-(indol-3-ylacetyl)-myo-inositol D-galactoside + UDP + H(+)
